Pathway: biotin biosynthesis
Organism: Burkholderia ambifaria (strain MC40-6)

Class: Cofactor biosynthesis

Member: 8-amino-7-oxononanoate synthase, gene bioF (BamMC406_2844), UniProt B1YNS0, EC 2.3.1.47
  6-carboxyhexanoyl-[ACP] + L-alanine + H(+) = (8S)-8-amino-7-oxononanoate + holo-[ACP] + CO2 [RHEA:42288]
  Cofactors: pyridoxal 5'-phosphate
  Function: Catalyzes the decarboxylative condensation of pimeloyl-[acyl-carrier protein] and L-alanine to produce 8-amino-7-oxononanoate (AON), [acyl-carrier protein], and carbon dioxide.
  Evidence for the pathway: by sequence model

Sub-pathway: biotin from 7,8-diaminononanoate
Step 1 of 2: ATP-dependent dethiobiotin synthetase BioD, gene bioD (BamMC406_2845), UniProt B1YNS1, EC 6.3.3.3
  (7R,8S)-7,8-diammoniononanoate + CO2 + ATP = (4R,5S)-dethiobiotin + ADP + phosphate + 3 H(+) [RHEA:15805]
  Cofactors: Mg(2+)
  Location: Cytoplasm
  Evidence for the pathway: by sequence model
Step 2 of 2: Biotin synthase, gene bioB (BamMC406_2846), UniProt B1YNS2, EC 2.8.1.6
  (4R,5S)-dethiobiotin + (sulfur carrier)-SH + 2 reduced [2Fe-2S]-[ferredoxin] + 2 S-adenosyl-L-methionine = (sulfur carrier)-H + biotin + 2 5'-deoxyadenosine + 2 L-methionine + 2 oxidized [2Fe-2S]-[ferredoxin] [RHEA:22060]
  Cofactors: [4Fe-4S] cluster, [2Fe-2S] cluster
  Function: Catalyzes the conversion of dethiobiotin (DTB) to biotin by the insertion of a sulfur atom into dethiobiotin via a radical-based mechanism.
  Evidence for the pathway: by sequence model
